Plasmacytoid dendritic cells
Organism: Homo sapiens
Source: UniProt tissue, tissue

Members (5):
- HLA-G, LILRB2, PLAC8, PLD3, PLD4